Large Tethering Complexes that Act in the Secretory and Endocytic Pathways

Organism: Plasmodium falciparum 3D7
Source: Malaria Parasite Metabolic Pathways (MPMP)

Roles in the map and the genes that fill them:
- Bet3: PF3D7_0418500 (trafficking protein particle complex subunit 3, putative)
- Bet5: PF3D7_1405200 (trafficking protein particle complex subunit 1, putative)
- COG6: PF3D7_1465100 (conserved oligomeric Golgi complex subunit 6, putative)
- MON1: PF3D7_1352800 (vacuolar fusion protein MON1, putative)
- Sec63: PF3D7_1318800 (translocation protein SEC63)
- Tlg1: PF3D7_1452500 (syntaxin-6, putative)
- Tlg2: PF3D7_1243000 (syntaxin-16, putative)
- trappc2l: PF3D7_0816700 (trafficking protein particle complex subunit 2-like protein, putative); PF3D7_1332300 (trafficking protein particle complex subunit 2, putative)
- trappc5: PF3D7_1437800 (41-2 protein antigen precursor trafficking protein particle complex subunit 5, putative)
- Trs20: PF3D7_1332300 (trafficking protein particle complex subunit 2, putative)
- Trs23: PF3D7_0310700 (trafficking protein particle complex subunit 4, putative)
- Trs31: PF3D7_1437800 (41-2 protein antigen precursor trafficking protein particle complex subunit 5, putative)
- Trs33: PF3D7_0618700 (trafficking protein particle complex subunit 6A, putative)
- Trs85: PF3D7_0505100 (trafficking protein particle complex subunit 8, putative)
- VMP: PF3D7_1125100 (ATP synthase F0 subunit b-like protein)
- VMP1: PF3D7_1474600 (vacuole membrane protein 1, putative)
- VPS10: PF3D7_1451800 (sortilin)
- VPS11: PF3D7_0502000 (vacuolar protein sorting-associated protein 11, putative)
- VPS16: PF3D7_1239900 (vacuolar protein sorting-associated protein 16, putative)
- VPS18: PF3D7_1309700 (vacuolar protein sorting-associated protein 18, putative)
- VPS2: PF3D7_0816200 (vacuolar protein sorting-associated protein 2, putative)
- VPS26: PF3D7_1250300 (vacuolar protein sorting-associated protein 26, putative)
- VPS29: PF3D7_1406700 (vacuolar protein sorting-associated protein 29)
- VPS3: PF3D7_1423800 (vacuolar protein sorting-associated protein 3, putative)
- Vps32: PF3D7_1243500 (vacuolar protein-sorting-associated protein 32, putative)
- VPS33: PF3D7_0935200 (vacuolar protein sorting-associated protein 33, putative)
- VPS34 (EC 2.7.1.137): PF3D7_0515300 (phosphatidylinositol 3-kinase)
- VPS35: PF3D7_1110500 (vacuolar protein sorting-associated protein 35, putative)
- VPS4: PF3D7_1457500 (vacuolar protein sorting-associated protein 4)
- VPS45: PF3D7_0216400 (vacuolar protein sorting-associated protein 45, putative)
- VPS46: PF3D7_0906100 (vacuolar protein sorting-associated protein 46, putative)
- VPS51: PF3D7_0103100 (vacuolar protein sorting-associated protein 51, putative)
- VPS52: PF3D7_1323800 (vacuolar protein sorting-associated protein 52, putative)
- VPS53: PF3D7_0727000 (vacuolar protein sorting-associated protein 53, putative)
- VPS60: PF3D7_1441800 (vacuolar protein sorting-associated protein 60, putative)
- VPS9: PF3D7_0815800 (vacuolar protein sorting-associated protein 9, putative)
- vps9: PF3D7_1139200 (vps9 domain-containing protein, putative)
- VTA1: PF3D7_0103000 (vacuolar protein sorting-associated protein VTA1, putative)
- Ypt6 (EC 3.6.5.2): PF3D7_1144900 (ras-related protein Rab-6)

Category: Physiology > Intracellular traffic
